Myostatin function as a modulator of anabolic and katabolic pathway
A High Dose of Short-term Intraperitoneal D-galactose-induced Aging Process in Male Rats. Ronald Winardi Kartika, et al. Ann Afr Med. 2026;25(3). PMC13249274, F1

Myostatin function as a modulator of anabolic and katabolic pathway.[26] AKT = Protein kinase B, SMAD = Sma and Mad-related protein, FOXO: class O of forkhead box transcription factors, mTOR = mammalian Target of Rapamycin
